ccdc136b (ZFIN:ZDB-GENE-081104-244)
Organism: Danio rerio
Type: Gene Ontology causal activity model

Annotated activities:
- ccdc136b acts causally upstream of or within negative regulation of Wnt signaling pathway (part of dorsal/ventral axis specification) [mutant phenotype: PMID 27477027]
Other statements:
- ccdc136b (located in cytoplasm) [direct assay: PMID 27477027]